EC 3.4.19.5, beta-aspartyl-peptidase (SABIO-RK enzyme)
Other names: beta-aspartyl dipeptidase; beta-aspartyl peptidase; beta-aspartyldipeptidase
Class: Hydrolases > Acting on peptide bonds (peptide hydrolases) > Omega peptidases

Reactions measured:
- H2O + L-Isoaspartyl-L-leucine <-> L-Leucine + L-Aspartate
- H2O + beta-L-Aspartyl-L-leucine <-> L-Leucine + L-Aspartate
- H2O + L-Asparagine <-> L-Aspartate + NH3
- H2O + beta-L-Aspartyl-L-alanine <-> L-Alanine + L-Aspartate
- H2O + beta-L-Aspartyl-L-arginine <-> L-Aspartate + L-Arginine
- H2O + beta-L-Aspartyl-glycine <-> Glycine + L-Aspartate
- H2O + beta-L-Aspartyl-L-lysine <-> L-Aspartate + L-Lysine
- H2O + beta-L-Aspartyl-L-phenylalanine <-> L-Aspartate + L-Phenylalanine
- H2O + L-Aspartyl-beta-hydroxamate <-> L-Aspartate + Hydroxylamine
- H2O + beta-L-Aspartyl-L-histidine <-> L-Aspartate + L-Histidine